Organism: Rattus norvegicus
Source: PhosphoSitePlus regulatory sites

Modified sites with a known effect (2):
- S8 phosphorylation: MLRGRSLsVTSLGGL | function: intracellular localization; enzymatic activity, inhibited | note: translocation dependent on glycogen synthesis | PMID 19124463
- S641 phosphorylation: FKYPRPSsVPPSPSG | domain Glycogen_syn | function: phosphorylation | note: S641A mutant caused decrease in S645 phosphorylation | PMID 19124463

Protein: Gys2 (glycogen synthase 2)
Protein type: Carbohydrate Metabolism - starch and sucrose; Cytoskeletal; EC 2.4.1.11; Transferase
UniProt: P17625
